TRIM proteins playing a role in inflammation during Mtb infection
The role of TRIM proteins in the pathogenesis of mycobacterium tuberculosis. Martina Di Rienzo, et al. Biol Direct. 2026;21(NA). PMC12765292, F3

TRIM proteins playing a role in inflammation during Mtb infection. Description of the role of TRIM proteins in the regulation of inflammation during Mtb infection. a) TRIM14 binds to the cytosolic DNA sensors cGAS and TBK1, acting as a scaffold protein to stimulate Ser727 phosphorylation of STAT3 and inhibit expression of ISG. b) Mtb tyrosine phosphatase PtpA binds to and inhibits the capacity of TRIM27 to modulate JNK/p38 MAPK signalling pathway. c) TRIM25 promotes Mtb survival by positively regulating the P-p38 MAPK pathway and inhibiting the P-p65 NF-ĸB pathway

Candidate Homo sapiens genes, from OCR of the figure and alias matching: PTPA, TBK1, CGAS, STAT3, TRIM14, TRIM27, TRIM25
